Organism: Escherichia coli K-12 MG1655
Source: CoryneRegNet 7

Activated targets (11):
- fimB (b4312), Type 1 fimbriae regulatory protein FimB: site ATTAAATTTTGCTGAATTTT, experimental (RegulonDB)
- cspI (b1552), cold shock-like protein CspI: site CTTAAGATTTCAGGAATTTT, experimental (RegulonDB)
Operon starting at b1040
  - csgG (b1037), curli secretion channel: experimental (RegulonDB)
  - csgF (b1038), curli assembly component CsgF: experimental (RegulonDB)
  - csgE (b1039), curli assembly component CsgE: experimental (RegulonDB)
  - csgD (b1040), DNA-binding transcriptional dual regulator CsgD: site CTTAAGGTTTTATTAAGTTT, experimental (RegulonDB)
Operon starting at b0461
  - tomB (b0461), Hha toxicity modulator TomB: site TTCAATTACTCCTTAATGTT, experimental (RegulonDB)
  - hha (b0460), hemolysin expression-modulating protein Hha: experimental (RegulonDB)
Operon starting at b3025
  - qseB (b3025), DNA-binding transcriptional activator QseB: site CTTAACAACTTCTTAAGGGA, experimental (RegulonDB)
  - qseC (b3026), sensor histidine kinase QseC: experimental (RegulonDB)
- dgkA (b4042), diacylglycerol kinase: site CTTAATGGTAAATTCAGTAA, experimental (RegulonDB)

Repressed targets (2):
- putA (b1014), fused DNA-binding transcriptional repressor/proline dehydrogenase/1-pyrroline-5-carboxylate dehydrogenase PutA: site CTTAACGTTATCGTGAAATA, experimental (RegulonDB)
- yrbL (b3207), protein kinase-like domain-containing protein YrbL: site AACCTTAAGAAAACCTTAAG, experimental (RegulonDB)

Regulon: basR regulon
Regulator gene: b4113, DNA-binding transcriptional dual regulator BasR
